Targets of HAP4
Saccharomyces cerevisiae S288C, Saccharomyces Genome Database

Regulator gene: YKL109W, transcription factor HAP4

Targets (45):
- YBL029C-A, uncharacterized protein: chromatin immunoprecipitation-chip
- YBL029W, uncharacterized protein: chromatin immunoprecipitation-chip
- PET9 (YBL030C), ADP/ATP carrier protein PET9: chromatin immunoprecipitation-chip
- YBL044W, uncharacterized protein: chromatin immunoprecipitation-chip
- COR1 (YBL045C), ubiquinol--cytochrome-c reductase subunit COR1: chromatin immunoprecipitation-chip
- ATP1 (YBL099W), F1F0 ATP synthase subunit alpha: chromatin immunoprecipitation-chip
- ATP3 (YBR039W), F1F0 ATP synthase subunit gamma: chromatin immunoprecipitation-chip
- AMN1 (YBR158W), Amn1p: microarray RNA expression level
- ATP16 (YDL004W), F1F0 ATP synthase subunit delta: chromatin immunoprecipitation-chip
- MED2 (YDL005C), Med2p: chromatin immunoprecipitation-chip
- IDP1 (YDL066W), isocitrate dehydrogenase (NADP(+)) IDP1: chromatin immunoprecipitation-chip
- COX9 (YDL067C), cytochrome c oxidase subunit VIIa: chromatin immunoprecipitation-chip
- INH1 (YDL181W), ATPase inhibitor: chromatin immunoprecipitation-chip
- TIM11 (YDR322C-A), F1F0 ATP synthase subunit e: chromatin immunoprecipitation-chip
- ATP17 (YDR377W), F1F0 ATP synthase subunit f: chromatin immunoprecipitation-chip
- QCR7 (YDR529C), ubiquinol--cytochrome-c reductase subunit 7: chromatin immunoprecipitation-chip
- RIP1 (YEL024W), ubiquinol--cytochrome-c reductase catalytic subunit RIP1: chromatin immunoprecipitation-chip
- YEL025C, uncharacterized protein: chromatin immunoprecipitation-chip
- SCW11 (YGL028C), putative glucan endo-1,3-beta-D-glucosidase: microarray RNA expression level
- COX4 (YGL187C), cytochrome c oxidase subunit IV: chromatin immunoprecipitation-chip
- COX13 (YGL191W), cytochrome c oxidase subunit VIa: chromatin immunoprecipitation-chip
- YGR017W, uncharacterized protein: microarray RNA expression level
- SRB5 (YGR104C), Srb5p: chromatin immunoprecipitation-chip
- YHR050W-A, uncharacterized protein: chromatin immunoprecipitation-chip
- COX6 (YHR051W), cytochrome c oxidase subunit VI: chromatin immunoprecipitation-chip
- DSE2 (YHR143W), Dse2p: microarray RNA expression level
- SHQ1 (YIL104C), Hsp90 cochaperone SHQ1: microarray RNA expression level
- PUT3 (YKL015W), Put3p: chromatin immunoprecipitation-chip
- ATP7 (YKL016C), F1F0 ATP synthase subunit d: chromatin immunoprecipitation-chip
- COX12 (YLR038C), cytochrome c oxidase subunit VIb: chromatin immunoprecipitation-chip
- ATP14 (YLR295C), F1F0 ATP synthase subunit h: chromatin immunoprecipitation-chip
- YLR297W, uncharacterized protein: chromatin immunoprecipitation-chip
- COX8 (YLR395C), cytochrome c oxidase subunit VIII: chromatin immunoprecipitation-chip
- COX7 (YMR256C), cytochrome c oxidase subunit VII: chromatin immunoprecipitation-chip
- COX5A (YNL052W), cytochrome c oxidase subunit Va: chromatin immunoprecipitation-chip
- YNL054W-A, gag protein: chromatin immunoprecipitation-chip
- POR1 (YNL055C), porin POR1: chromatin immunoprecipitation-chip
- DSE4 (YNR067C), endo-1,3(4)-beta-glucanase: microarray RNA expression level
- ATP19 (YOL077W-A), F1F0 ATP synthase subunit k: chromatin immunoprecipitation-chip
- YNG1 (YOR064C), Yng1p: chromatin immunoprecipitation-chip
- CYT1 (YOR065W), ubiquinol--cytochrome-c reductase catalytic subunit CYT1: chromatin immunoprecipitation-chip
- MDL2 (YPL270W), ATP-binding cassette permease MDL2: chromatin immunoprecipitation-chip
- ATP15 (YPL271W), F1F0 ATP synthase subunit epsilon: chromatin immunoprecipitation-chip
- PBI1 (YPL272C), Pbi1p: chromatin immunoprecipitation-chip
- ATP20 (YPR020W), F1F0 ATP synthase subunit g: chromatin immunoprecipitation-chip
